MNXR181732: aldehyde dehydrogenase [NAD(P)+]

Reaction: NADH + (11Z)-eicosenoate = Eicosanal + NAD(+) + H2O
Not balanced or not checked.
Compounds:
- NADH (MNXM10; chebi:57945), C21H27N7O14P2, charge -2, SMILES NC(=O)C1=CN([C@@H]2O[C@H](COP(=O)([O-])OP(=O)([O-])OC[C@H]3O[C@@H](N4C=NC5=C4N=CN=C5N)[C@H](O)[C@@H]3O)[C@@H](O)[C@H]2O)C=CC1
- (11Z)-eicosenoate (MNXM1107952; chebi:32426), C20H37O2, charge -1, SMILES CCCCCCCC/C=C\CCCCCCCCCC(=O)[O-]
- Eicosanal (MNXM51868; chebi:196292), C20H40O, charge 0, SMILES CCCCCCCCCCCCCCCCCCCC=O
- NAD(+) (MNXM8; chebi:57540), C21H26N7O14P2, charge -1, SMILES NC(=O)C1=CC=C[N+]([C@@H]2O[C@H](COP(=O)([O-])OP(=O)([O-])OC[C@H]3O[C@@H](N4C=NC5=C4N=CN=C5N)[C@H](O)[C@@H]3O)[C@@H](O)[C@H]2O)=C1
- H2O (WATER; mnx:WATER), H2O, charge 0, SMILES [H]O[H]
EC numbers: 1.2.1.5 (aldehyde dehydrogenase [NAD(P)(+)])

The same reaction in each source database:
- ModelSEED rxn36415 (aldehyde dehydrogenase [NAD(P)+]; ALDEHYDE-DEHYDROGENASE-NADORNOP+-RXN.c.metaexp.CPD-12189_CPD-7882_NAD_NADH; ALDH; aldehyde:NAD(P)+ oxidoreductase): H2O + NAD + eicosanal = NADH + 4 H+ + Icosenoic acid
